Probenecid Predicted Metabolism Pathway new (PW176122)

Organism: Homo sapiens
Category: Metabolic

Proteins:
Cytochrome P450 3A4 (CYP3A4, P08684)

Compounds and other labels in the diagram:
Liver; Probenecid

Description:
Metabolites of Probenecid are predicted with biotransformer.

References:
PMID 35536252